Enzyme class EC 1.1.4.-: Oxidoreductases > Acting on the CH-OH group of donors > With a disulfide as acceptor

Members:

- EC 1.1.4.1: Transferred entry: 1.17.4.4 (vitamin-K-epoxide reductase (warfarin-sensitive))
- EC 1.1.4.2: Transferred entry: 1.17.4.5 (vitamin-K-epoxide reductase (warfarin-insensitive))
